D-alanine degradation: steps and enzymes across species

Class: Amino-acid degradation. Curated in 148 organisms.

Sub-pathway: NH(3) and pyruvate from D-alanine
Step 1 of 1:
- D-amino acid dehydrogenase (EC 1.4.99.-), 145 proteins: a D-alpha-amino acid + A + H2O = a 2-oxocarboxylate + AH2 + NH4(+)
- D-amino acid dehydrogenase 1 (EC 1.4.99.-), 2 proteins: a D-alpha-amino acid + A + H2O = a 2-oxocarboxylate + AH2 + NH4(+)
- D-amino acid dehydrogenase 2 (EC 1.4.99.-), 1 protein: a D-alpha-amino acid + A + H2O = a 2-oxocarboxylate + AH2 + NH4(+)
